A compound

Properties
- Sequence: Leu Arg Arg Ala Ser Leu Gly
- Type: Peptide

The compound described above: Kemptide
KEGG compound C15875

Cross-references
- PubChem: 47205195
- ChEBI: 80146
- NIKKAJI: J690.557I
